S-adenosylmethioninamine biosynthesis in Escherichia coli O6:H1 (strain CFT073 / ATCC 700928 / UPEC)

Class: Amine and polyamine biosynthesis

Sub-pathway: S-adenosylmethioninamine from S-adenosyl-L-methionine
Step 1 of 1: S-adenosylmethionine decarboxylase proenzyme, gene speD (c0149), UniProt Q8FL39, EC 4.1.1.50
  S-adenosyl-L-methionine + H(+) = S-adenosyl 3-(methylsulfanyl)propylamine + CO2 [RHEA:15981]
  Cofactors: pyruvate
  Function: Catalyzes the decarboxylation of S-adenosylmethionine to S-adenosylmethioninamine (dcAdoMet), the propylamine donor required for the synthesis of the polyamines spermine and spermidine from the diamine putrescine.
  Evidence for the pathway: by sequence model
